Epitetracycline hydrochloride (USP)
KEGG drug D04030

## Properties
- Formula: C22H24N2O8. HCl
- Exact mass: 480.1299
- Mol weight: 480.89

## Efficacy
- Antibacterial, Protein biosynthesis inhibitor

## Targets
- 30S ribosomal subunit

## Pathways of the targets
- Ribosome (ko03010)

## Interactions
- Drug interaction

## Class
- Antibacterial
- DG01197  Tetracycline antibiotic

## Classification
- Drug groups > Antibacterial > DG01197  Tetracycline antibiotic
- Antimicrobials > Antibacterials > Protein biosynthesis inhibitor > Tetracycline

## Cross-references
- CAS: 23313-80-6
- PubChem: 47205996
- ChEBI: 201758
- LigandBox: D04030
